Pathway figure: General lignin biosynthesis pathway
Paper: Identification of enzymatic genes with the potential to reduce biomass recalcitrance through lignin manipulation in Arabidopsis. Shingo Sakamoto, et al. Biotechnol Biofuels. 2020;13:97. PMC7260809, F1

Caption: Schematic diagram of the general lignin biosynthesis pathway. The predominant route for the biosynthesis of three main monolignols is shown by red arrows. Dashed arrows indicate multiple metabolic steps. PAL, phenylalanine ammonia lyase; C4H, cinnamate 4-hydroxylase; 4CL, p-coumarate: CoA ligase; HCT, hydroxycinnamoyl-CoA: shikimate hydroxycinnamoyl transferase; C3H, p-coumarate 3-hydroxylase; CSE, caffeoyl shikimate esterase; CCoAOMT, caffeoyl-CoA O-methyltransferase; CCR, cinnamoyl-CoA reductase; F5H, ferulate 5-hydroxylase; COMT, caffeic acid O-methyltransferase; CAD, cinnamyl alcohol dehydrogenase; HCALDH, hydroxycinnamaldehyde dehydrogenase. The substrates expected to be converted by couA, calB, or F6H1 are shown in orange
